Propylhexedrine
KEGG drug group DG01919

## Members
  D05637  Propylhexedrine (USP/INN)
  D08444  Propylhexedrine hydrochloride
